Possible Homo sapiens genes, matched automatically to the figure's text: TRIO, BMP7, BMP2, SMAD5, SMAD1, LIMK1, SMAD4

Caption: BMP signaling in motor neurons. (A) In Drosophila, the evidence suggests that a retrograde signal involving homologues of the BMP pathway regulates synaptic growth, assembly and maintenance by pathways related to either Smad or cytoskeleton regulators; (B) In vertebrates, spinal cord injury induces an increase of BMP ligands around the injury site. BMP receptors and Smad1 phosphorylation is also increased in spinal neurons, revealing the ability of BMP to transduce Smad-dependent signaling. However, the target genes induced by Smad pathways or the mechanisms involving local cytoskeletal rearrangement are unknown.
Paper: The Wnt and BMP Families of Signaling Morphogens at the Vertebrate Neuromuscular Junction. Juan P. Henríquez, et al. Int J Mol Sci. 2011;12(12):8924-8946. PMC3257109, Figure 3
Pathway figure: BMP signaling in motor neurons
